A KEGG ortholog group

Pathways:
RNA degradation (map03018)

Functional classification:
KEGG Orthology (KO) > Brite Hierarchies > Protein families: genetic information processing > Transcription machinery
KEGG Orthology (KO) > Brite Hierarchies > Protein families: genetic information processing > Messenger RNA biogenesis
Transcription machinery > Prokaryotic type > Bacterial type > Other transcription-related factors > Transcription termination factor
Messenger RNA biogenesis > Prokaryotic type > Bacterial mRNA degradation factors > RNA degradosome components > Other RNA degradosome components

The ortholog described above: transcription termination factor Rho
KEGG ortholog K03628
Symbol: rho

Genes in model organisms:
Escherichia coli K-12 MG1655: rho
Bacillus subtilis subsp. subtilis 168: rho
Mycobacterium tuberculosis H37Rv: rho
Pseudomonas aeruginosa PAO1: rho

Cross-references:
COG: COG1158

References:
Banerjee S et al. Rho-dependent transcription termination: more questions than answers. J Microbiol 44:11-22 (2006) PMID:16554712
Dombroski AJ et al. Site-directed alterations in the ATP-binding domain of rho protein affect its activities as a termination factor. J Biol Chem 263:18802-9 (1988) PMID:2461932
